# SRP72
Type: protein
Organism: Homo sapiens
Identifier: O76094
Protein name: Signal recognition particle subunit SRP72

Curated causal relations that act on it:
SRP19 (Signal recognition particle 19 kDa protein) up-regulates the activity of SRP72 by binding.
  Evidence (PMID 30649418; in vitro): Mammalian SRP comprises the highly base-paired SRP RNA (also referred to as 7SL RNA) of ∼300 nt and six proteins (SRP9, SRP14, SRP19, SRP54, SRP68 and SRP72) (Figure (Figure1A).1A). The hierarchy of protein addition always starts with the scaffolding protein SRP19 (together with SRP9/14 for the entire SRP) followed by SRP68/72 and finally by SRP54.